Organism: Vibrio vulnificus (strain CMCP6)

Sub-pathway: protoheme from protoporphyrin-IX
Step 1 of 1: Ferrochelatase, gene hemH (VV1_0187), UniProt Q8DFM2, EC 4.98.1.1
  heme b + 2 H(+) = protoporphyrin IX + Fe(2+) [RHEA:22584]
  Location: Cytoplasm
  Function: Catalyzes the ferrous insertion into protoporphyrin IX.
  Evidence for the pathway: by sequence model

Pathway: protoheme biosynthesis (porphyrin-containing compound metabolism) in Vibrio vulnificus (strain CMCP6).
